Reaction: H2O + H-D-Cyclohexylglycyl-L-alpha-aminobutyryl-L-arginine p-nitroanilide <-> 4-Nitroaniline + H-D-Cyclohexylglycyl-L-alpha-aminobutyryl-L-arginine (SABIO-RK)

Cerastes cerastes: venombin A (EC 3.4.21.74), Q9PS28. Source: A fibrinogen-clotting serine proteinase from Cerastes cerastes (horned viper) venom with arginine-esterase and amidase activities. Purification, characterization and kinetic parameter determination (PMID 1485336).
  H2O + H-D-Cyclohexylglycyl-L-alpha-aminobutyryl-L-arginine p-nitroanilide => 4-Nitroaniline + H-D-Cyclohexylglycyl-L-alpha-aminobutyryl-L-arginine; tissue venom; rate law Michaelis-Menten; 37 °C; Vmax 2.167e-05 mol s^-1 g^-1, concentration(H-D-Cyclohexylglycyl-L-alpha-aminobutyryl-L-arginine p-nitroanilide) 0 to 0.001 M, concentration(unknown compound) 2e-07 M s^-1, Km(H-D-Cyclohexylglycyl-L-alpha-aminobutyryl-L-arginine p-nitroanilide) 6.1e-05 M, Vmax/Km(H-D-Cyclohexylglycyl-L-alpha-aminobutyryl-L-arginine p-nitroanilide) 0.355 l g^-1 s^-1
  H-D-Cyclohexylglycyl-L-alpha-aminobutyryl-L-arginine p-nitroanilide + H2O => H-D-Cyclohexylglycyl-L-alpha-aminobutyryl-L-arginine + 4-Nitroaniline; tissue venom; rate law Michaelis-Menten; 37 °C; Km(H-D-Cyclohexylglycyl-L-alpha-aminobutyryl-L-arginine p-nitroanilide) 6.5e-05 M, Vmax 0.000495 mol s^-1 g^-1, concentration(H-D-Cyclohexylglycyl-L-alpha-aminobutyryl-L-arginine p-nitroanilide) 0 to 0.001 M, concentration(unknown compound) 8e-09 M s^-1, Vmax/Km(H-D-Cyclohexylglycyl-L-alpha-aminobutyryl-L-arginine p-nitroanilide) 7.615 l g^-1 s^-1